A mathematical model


Rules and equations
- a = Fum
- p = Mal
- d(ATP)/dt = 0
- d(ADP)/dt = 0
- d(GTP)/dt = 0
- d(GDP)/dt = 0
- z1_Mal = 1 + Mal_valence^2 - (1 + Mal_valence)^2
- d(Cit)/dt = 0
- fATP = ATP * (1 + H / Kh_ATP) / P_ATP
- fADP = ADP * (1 + H / Kh_ADP) / P_ADP
- fGTP = GTP * (1 + H / Kh_GTP) / P_GTP
- fGDP = GDP * (1 + H / Kh_GDP) / P_GDP
- ai = 1 + Cit / KiCIT + fATP / KiATP + fADP / KiADP + fGTP / KiGTP + fGDP / KiGDP
- Vmr = Vmf_FUM / Keq_FUM * KmP / KmA
- J_FUM = (Vmf_FUM * Vmr * a - Vmf_FUM * Vmr * p / Keq_FUM) / (KmA * Vmr * ai + Vmr * a + Vmf_FUM / Keq_FUM * p) * 60
- z2_Mal = 4 + Mal_valence^2 - (2 + Mal_valence)^2
- z3_Mal = 1 + Mal_valence^2 - (1 + Mal_valence)^2
- dHKh_Mal = dHKh_Mal0 + dfHpKa_Icorr * z1_Mal
- d(Mal)/dt = J_FUM * 0.0166667
- dHKm_Mal = dHKm_Mal0 + dfHpKa_Icorr * z2_Mal
- pKh_Mal = pKh_Mal0 + pKa_Icorr * z1_Mal + (1 / T + 1 / T0) * dHKh_Mal * 1 / R * 0.434292
- d(Fum)/dt = J_FUM * (-1) * 0.0166667
- pKm_Mal = pKm_Mal0 + pKa_Icorr * z2_Mal + (1 / T + 1 / T0) * dHKm_Mal * 1 / R * 0.434292
- pKk_Mal = pKk_Mal0 + pKa_Icorr * z3_Mal
- d(H)/dt = ((pKBpM * pMBpK - a_Mg * a_K) * Phi_H + (a_K * pHBpM - pHBpK * pKBpM) * Phi_Mg * 60 + (a_Mg * pHBpK - pHBpK * pKBpM) * Phi_K * 60) / Denom * 0.0166667
- Kh_Mal = 10^(pKh_Mal * (-1))
- Km_Mal = 10^(pKm_Mal * (-1))
- d(Mg)/dt = ((a_K * pMBpH - pKBpH * pMBpK) * Phi_H + (pKBpH * pHBpK - a_H * a_K) * Phi_Mg * 60 + (a_H * pMBpK - pHBpK * pMBpH) * Phi_K * 60) / Denom * 0.0166667
- pHBpM = H * ATP / Kh_ATP / (Km_ATP * P_ATP^2) * (-1) - H * ADP / Kh_ADP / (Km_ADP * P_ADP^2) - H * GTP / Kh_GTP / (Km_GTP * P_GTP^2) - H * GDP / Kh_GDP / (Km_GDP * P_GDP^2) - H * Mal / Kh_Mal / (Km_Mal * P_Mal^2) - H * Cit / Kh_Cit / (Km_Cit * P_Cit^2)
- Kk_Mal = 10^(pKk_Mal * (-1))
- pHBpK = H * ATP / Kh_ATP / (Kk_ATP * P_ATP^2) * (-1) - H * ADP / Kh_ADP / (Kk_ADP * P_ADP^2) - H * GTP / Kh_GTP / (Kk_GTP * P_GTP^2) - H * GDP / Kh_GDP / (Kk_GDP * P_GDP^2) - H * Mal / Kh_Mal / (Kk_Mal * P_Mal^2) - H * Cit / Kh_Cit / (Kk_Cit * P_Cit^2)
- d(K)/dt = ((a_Mg * pKBpH - pKBpM * pMBpH) * Phi_H + (a_H * pKBpM - pKBpH * pHBpM) * Phi_Mg * 60 + (pMBpH * pHBpM - a_H * a_Mg) * Phi_K * 60) / Denom * 0.0166667
- pHBpH = (1 + Mg / Km_ATP + K / Kk_ATP) * ATP / (Kh_ATP * P_ATP^2) + (1 + Mg / Km_ADP + K / Kk_ADP) * ADP / (Kh_ADP * P_ADP^2) + (1 + Mg / Km_GTP + K / Kk_GTP) * GTP / (Kh_GTP * P_GTP^2) + (1 + Mg / Km_GDP + K / Kk_GDP) * GDP / (Kh_GDP * P_GDP^2) + (1 + Mg / Km_Mal + K / Kk_Mal) * Mal / (Kh_Mal * P_Mal^2) + 1 * Fum / (Kh_Fum * P_Fum^2) + (1 + Mg / Km_Cit + K / Kk_Cit) * Cit / (Kh_Cit * P_Cit^2)
- pMBpH = Mg * ATP / Km_ATP / (Kh_ATP * P_ATP^2) * (-1) - Mg * ADP / Km_ADP / (Kh_ADP * P_ADP^2) - Mg * GTP / Km_GTP / (Kh_GTP * P_GTP^2) - Mg * GDP / Km_GDP / (Kh_GDP * P_GDP^2) - Mg * Mal / Km_Mal / (Kh_Mal * P_Mal^2) - Mg * Cit / Km_Cit / (Kh_Cit * P_Cit^2)
- pMBpK = Mg * ATP / Km_ATP / (Kk_ATP * P_ATP^2) * (-1) - Mg * ADP / Km_ADP / (Kk_ADP * P_ADP^2) - Mg * GTP / Km_GTP / (Kk_GTP * P_GTP^2) - Mg * GDP / Km_GDP / (Kk_GDP * P_GDP^2) - Mg * Mal / Km_Mal / (Kk_Mal * P_Mal^2) - Mg * Cit / Km_Cit / (Kk_Cit * P_Cit^2)
- pMBpM = (1 + H / Kh_ATP + K / Kk_ATP) * ATP / (Km_ATP * P_ATP^2) + (1 + H / Kh_ADP + K / Kk_ADP) * ADP / (Km_ADP * P_ADP^2) + (1 + H / Kh_GTP + K / Kk_GTP) * GTP / (Km_GTP * P_GTP^2) + (1 + H / Kh_GDP + K / Kk_GDP) * GDP / (Km_GDP * P_GDP^2) + (1 + H / Kh_Mal + K / Kk_Mal) * Mal / (Km_Mal * P_Mal^2) + (1 + H / Kh_Cit + K / Kk_Cit) * Cit / (Km_Cit * P_Cit^2)
- pKBpH = K * ATP / Kk_ATP / (Kh_ATP * P_ATP^2) * (-1) - K * ADP / Kk_ADP / (Kh_ADP * P_ADP^2) - K * GTP / Kk_GTP / (Kh_GTP * P_GTP^2) - K * GDP / Kk_GDP / (Kh_GDP * P_GDP^2) - K * Mal / Kk_Mal / (Kh_Mal * P_Mal^2) - K * Cit / Kk_Cit / (Kh_Cit * P_Cit^2)
- pKBpM = K * ATP / Kk_ATP / (Km_ATP * P_ATP^2) * (-1) - K * ADP / Kk_ADP / (Km_ADP * P_ADP^2) - K * GTP / Kk_GTP / (Km_GTP * P_GTP^2) - K * GDP / Kk_GDP / (Km_GDP * P_GDP^2) - K * Mal / Kk_Mal / (Km_Mal * P_Mal^2) - K * Cit / Kk_Cit / (Km_Cit * P_Cit^2)
- pKBpK = (1 + H / Kh_ATP + Mg / Km_ATP) * ATP / (Kk_ATP * P_ATP^2) + (1 + H / Kh_ADP + Mg / Km_ADP) * ADP / (Kk_ADP * P_ADP^2) + (1 + H / Kh_GTP + Mg / Km_GTP) * GTP / (Kk_GTP * P_GTP^2) + (1 + H / Kh_GDP + Mg / Km_GDP) * GDP / (Kk_GDP * P_GDP^2) + (1 + H / Kh_Mal + Mg / Km_Mal) * Mal / (Kk_Mal * P_Mal^2) + (1 + H / Kh_Cit + Mg / Km_Cit) * Cit / (Kk_Cit * P_Cit^2)
- d(Cl)/dt = 0
- a_H = 1 + pHBpH
- a_Mg = 1 + pMBpM
- a_K = 1 + pKBpK
- Denom = a_H * pKBpM * pMBpK + a_K * pHBpM * pMBpH + a_Mg * pHBpK * pKBpH - a_Mg * a_K * a_H - pHBpK * pKBpM * pMBpH - pHBpM * pMBpK * pKBpH
- I = (1 * H + 4 * Mg + 1 * K + 1 * Cl) * 0.5
- alpha_H = T^2 / 1 * (-1.28466e-05) + T^3 / 1 * 9.90399e-08
- alpha_K = 1.10708 - T / 1 * 0.00154508 + 1e-06 * T^2 / 1 * 5.95584
- RTalpha = alpha_K * RT
- drG_Icorr = RTalpha * I^0.5 / (1 + I^0.5 * 1.6)
- dfH_Icorr = alpha_H * I^0.5 / (1 + I^0.5 * 1.6) * 1
- pKa_Icorr = alpha_K * (0.209984 - I^0.5 / (1 + I^0.5 * 1.6)) * 0.434216
- dfHpKa_Icorr = alpha_H * (I^0.5 / (1 + I^0.5 * 1.6) - 0.209984)
- dHKh_ADP = dHKh_ADP0 + dfHpKa_Icorr * z1_ADP
- dHKm_ADP = dHKm_ADP0 + dfHpKa_Icorr * z2_ADP
- dHKk_ADP = dHKk_ADP0 + dfHpKa_Icorr * z3_ADP
- pKh_ADP = pKh_ADP0 + pKa_Icorr * z1_ADP + (1 / T + 1 / T0) * dHKh_ADP * 1 / R * 0.434292
- pKm_ADP = pKm_ADP0 + pKa_Icorr * z2_ADP + (1 / T + 1 / T0) * dHKm_ADP * 1 / R * 0.434292
- pKk_ADP = pKk_ADP0 + pKa_Icorr * z3_ADP + (1 / T + 1 / T0) * dHKk_ADP * 1 / R * 0.434292
- Kh_ADP = 10^(pKh_ADP * (-1))
- Km_ADP = 10^(pKm_ADP * (-1))
- Kk_ADP = 10^(pKk_ADP * (-1))
- z1_ATP = 1 + ATP_valence^2 - (1 + ATP_valence)^2
- z2_ATP = 4 + ATP_valence^2 - (2 + ATP_valence)^2
- z3_ATP = 1 + ATP_valence^2 - (1 + ATP_valence)^2
- dHKh_ATP = dHKh_ATP0 + dfHpKa_Icorr * z1_ATP
- z1_Cit = 1 + Cit_valence^2 - (1 + Cit_valence)^2
- z2_Cit = 4 + Cit_valence^2 - (2 + Cit_valence)^2
- dHKm_ATP = dHKm_ATP0 + dfHpKa_Icorr * z2_ATP
- dHKk_ATP = dHKk_ATP0 + dfHpKa_Icorr * z3_ATP
- pKh_ATP = pKh_ATP0 + pKa_Icorr * z1_ATP + (1 / T + 1 / T0) * dHKh_ATP * 1 / R * 0.434292
- pKm_ATP = pKm_ATP0 + pKa_Icorr * z2_ATP + (1 / T + 1 / T0) * dHKm_ATP * 1 / R * 0.434292
- pKk_ATP = pKk_ATP0 + pKa_Icorr * z3_ATP + (1 / T + 1 / T0) * dHKk_ATP * 1 / R * 0.434292
- Kh_ATP = 10^(pKh_ATP * (-1))
- Km_ATP = 10^(pKm_ATP * (-1))
- Kk_ATP = 10^(pKk_ATP * (-1))
- z3_Cit = 1 + Cit_valence^2 - (1 + Cit_valence)^2
- dHKh_Cit = dHKh_Cit0 + dfHpKa_Icorr * z1_Cit
- dHKm_Cit = dHKm_Cit0 + dfHpKa_Icorr * z2_Cit
- pKh_Cit = pKh_Cit0 + pKa_Icorr * z1_Cit + (1 / T + 1 / T0) * dHKh_Cit * 1 / R * 0.434292
- pKm_Cit = pKm_Cit0 + pKa_Icorr * z2_Cit + (1 / T + 1 / T0) * dHKm_Cit * 1 / R * 0.434292
- pKk_Cit = pKk_Cit0 + pKa_Icorr * z3_Cit
- Kh_Cit = 10^(pKh_Cit * (-1))
- Km_Cit = 10^(pKm_Cit * (-1))
- Kk_Cit = 10^(pKk_Cit * (-1))
- z1_ADP = 1 + ADP_valence^2 - (1 + ADP_valence)^2
- z2_ADP = 4 + ADP_valence^2 - (2 + ADP_valence)^2
- z3_ADP = 1 + ADP_valence^2 - (1 + ADP_valence)^2
- z1_Fum = 1 + Fum_valence^2 - (1 + Fum_valence)^2
- pKh_Fum = pKh_Fum0 + pKa_Icorr * z1_Fum
- Kh_Fum = 10^(pKh_Fum * (-1))
- z1_GDP = 1 + GDP_valence^2 - (1 + GDP_valence)^2
- z2_GDP = 4 + GDP_valence^2 - (2 + GDP_valence)^2
- z3_GDP = 1 + GDP_valence^2 - (1 + GDP_valence)^2
- pKh_GDP = pKh_GDP0 + pKa_Icorr * z1_GDP
- pKm_GDP = pKm_GDP0 + pKa_Icorr * z2_GDP
- pKk_GDP = pKk_GDP0 + pKa_Icorr * z3_GDP
- Kh_GDP = 10^(pKh_GDP * (-1))
- Km_GDP = 10^(pKm_GDP * (-1))
- Kk_GDP = 10^(pKk_GDP * (-1))
- z1_GTP = 1 + GTP_valence^2 - (1 + GTP_valence)^2
- drG_FUM = drG_Fum0 * (-1) - drG_H2O + drG_Mal0
- z2_GTP = 4 + GTP_valence^2 - (2 + GTP_valence)^2
- dfH_FUM = dfH_Fum0 * (-1) - dfH_H2O + dfH_Mal0
- Nh_FUM = Fum_valence^2 * (-1) + Mal_valence^2
- drG_FUMIcorr = drG_FUM - drG_Icorr * Nh_FUM * 0.001
- dfH_FUMIcorr = dfH_FUM + dfH_Icorr * Nh_FUM
- P_Mal = 1 + H / Kh_Mal + Mg / Km_Mal + K / Kk_Mal
- P_Fum = 1 + H / Kh_Fum
- P_Cit = 1 + H / Kh_Cit + Mg / Km_Cit + K / Kk_Cit
- P_ATP = 1 + H / Kh_ATP + Mg / Km_ATP + K / Kk_ATP
- P_ADP = 1 + H / Kh_ADP + Mg / Km_ADP + K / Kk_ADP
- z3_GTP = 1 + GTP_valence^2 - (1 + GTP_valence)^2
- dHKh_GTP = dHKh_GTP0 + dfHpKa_Icorr * z1_GTP
- dHKm_GTP = dHKm_GTP0 + dfHpKa_Icorr * z2_GTP
- dHKk_GTP = dHKk_GTP0 + dfHpKa_Icorr * z3_GTP
- pKh_GTP = pKh_GTP0 + pKa_Icorr * z1_GTP
- pKm_GTP = pKm_GTP0 + pKa_Icorr * z2_GTP
- pKk_GTP = pKk_GTP0 + pKa_Icorr * z3_GTP
- Kh_GTP = 10^(pKh_GTP * (-1))
- RT = 8.31446 * T
- Km_GTP = 10^(pKm_GTP * (-1))
- P_GTP = 1 + H / Kh_GTP + Mg / Km_GTP + K / Kk_GTP
- Kk_GTP = 10^(pKk_GTP * (-1))
- P_GDP = 1 + H / Kh_GDP + Mg / Km_GDP + K / Kk_GDP
- Keq_FUM = exp(drG_FUMIcorr / RT * (-1000)) * P_Mal / P_Fum

Parameters
dHKk_Fum0 = 0; dHKh_Mal0 = -0.58; pKm_ATP0 = 4.28; pKh_GTP0 = 6.59; GTP0 = 0 mM; Cl0 = 70 mM; drG_GTP0 = -2768.1 kJ/mol; dHKm_GDP0 = 0; H0 = 1e-07 M; dHKk_ATP0 = -1; T0 = 298.15 K; Cit M
dfH_Cit0 = -1515.11 kJ/mol; dHKh_Cit0 = -1.9; GDP M; Phi_Mg M/sec; pKm_ADP0 = 3.29; pKh_GDP0 = 6.42; GDP0 = 0 mM; J_Mg = 0 M/sec; drG_GDP0 = -1906.13 kJ/mol; ADP M; dfH_Fum0 = -777.39 kJ/mol; pKk_Mal0 = 0.18
Vmf_FUM = 1 M/s; dHKk_ADP0 = 0; dHKh_Fum0 = 0; Buffer0 = 0; dfH_ATP0 = -3619.21 kJ/mol; Cl M; dHKh_ATP0 = -2; dHKm_Mal0 = -6.1712; pKm_GTP0 = 3.82; pKk_Cit0 = 0.6; Mg0 = 0.001 M; GDP_valence = -3
KiCIT = 0.0035 M; dHKk_GTP0 = 0; dfH_H = 0; H2O_valence = 0; dfH_ADP0 = -2626.54 kJ/mol; dHKm_Cit0 = -8; dfH_H2O = -285.83 kJ/mol; pKk_Fum0 = 0; pKh_Mal0 = 4.715; Mal0 = 10 mM; J_K = 0 M/sec; dHKh_ADP0 = -2
J_H = 0 M/min; drG_Mal0 = -842.66 kJ/mol; KiGTP = 8e-05 M; pKm_GDP0 = 2.79; drG_H = 0; pKk_ATP0 = 1.17; Mg M; Cit_valence = -3; KiATP = 4e-05 M; dHKk_GDP0 = 0; dHKm_Fum0 = 0; ATP_valence = -4
H_valence = 1; pKh_Cit0 = 5.67; Cit0 = 0 mM; drG_Cit0 = -1162.69 kJ/mol; dfH_GTP0 = -3619.21 kJ/mol; Fum_valence = -2; dHKm_ATP0 = -18; dHKh_GTP0 = 0; Fum M; Phi_K M/s; pKk_ADP0 = 1; Phi_H M/min
pKh_Fum0 = 4.09; Fum0 = 0 mM; Mal M; drG_Fum0 = -601.87 kJ/mol; dfH_GDP0 = -2626.54 kJ/mol; ATP0 = 0 mM; pKh_ATP0 = 6.71; pKm_Mal0 = 1.71; drG_ATP0 = -2768.1 kJ/mol; dHKm_ADP0 = -15; dHKh_GDP0 = 0; KiGDP = 0.00033 M
T = 298.15 K; KmP = 0.0001977 M; dHKk_Mal0 = 0; R = 8.31445 J/(mol*K); pKk_GTP0 = 1.87; KiADP = 0.0004 M; K M; K0 = 150 mM; drG_H2O = -237.19 kJ/mol; H M; F = 0.096484 kJ/(mol*mV); KmA = 4.47e-05 M
pKm_Cit0 = 3.51; GTP M; c0 = 1 M; pKh_ADP0 = 6.496; ADP0 = 0 mM; drG_ADP0 = -1906.13 kJ/mol; Mal_valence = -2; dHKm_GTP0 = 0; ADP_valence = -3; ATP M; dHKk_Cit0 = 0; pKk_GDP0 = 1.53
pKm_Fum0 = 0; dfH_Mal0 = 0 kJ/mol; GTP_valence = -4

Initial assignments
- ATP = ATP0 * 0.001
- ADP = ADP0 * 0.001
- GTP = GTP0 * 0.001
- GDP = GDP0 * 0.001
- Cit = Cit0 * 0.001
- Mal = Mal0 * 0.001
- Fum = Fum0 * 0.001
- H = H0
- Mg = Mg0
- K = K0 * 0.001
- Cl = Cl0 * 0.001

This is Fumarase_BISEN_0 (Physiome JSim model).



MODEL NUMBER: 0412 MODEL NAME: Fumarase_BISEN SHORT DESCRIPTION: Modeling the Fumarase reaction. Translated from BISEN generated model. DETAILED DESCRIPTION: Fumarase (EC 4.2.1.2) Fumarate + H2O <-> Malate
The mitocondrial form of Fumarase that is the seventh enzyme in the TCA cycle and an iso-enzyme in amino-acid metabolism.
Model generated from The Biochemical Simulation Environment (BISEN).
SHORTCOMINGS/GENERAL COMMENTS: - Specific inadequacies or next level steps
KEY WORDS: Fumarase (EC 4.2.1.2), TCA, enzyme, BISEN, Cardiac grid, proton, inorganic phosphate, hydrolysis, magnesium, potassium, Gibbs free energy, thermodynamics, Matlab, Malate
REFERENCES: J. Vanlier, F. Wu, F. Qi, K. C. Vinnakota, Y. Han, R. K. Dash, F. Yang, D. A. Beard; BISEN: Biochemical Simulation Environment, Bioinformatics, Volume 25, Issue 6, 15 March 2009, Pages 836–837, https://doi.org/10.1093/bioinformatics/btp069
http://virtualrat.org/software/bisen
REVISION HISTORY: Original Author : Christmas Date: 2018/mar/08 Revised by: Date: : description of revision
When citing JSim please use this reference: Butterworth E, Jardine BE, Raymond GM, Neal ML, Bassingthwaighte JB. JSim, an open-source modeling system for data analysis [v3; ref status: indexed, http://f1000r.es/3n0] F1000Research 2014, 2:288 (doi: 10.12688/f1000research.2-288.v3)